Possible Homo sapiens genes, matched automatically to the figure's text: LPA, ICA1, CA1, ACHE, CHAT

Caption: Schematic diagram that gintonin-mediated in vitro cellular effects through LPA receptors in neurons and astrocytes is linked to in vivo pharmacological effects. The primary action of gintonin produces second messenger Ca2+ via LPA receptor activations and regulates Ca2+-dependent to various ion channels and receptors regulations, and glio-transmitter and neuro-transmitter release. The ensuing inter-cellular communications via the released neurotransmitters (i.e., acetylcholine or glutamate) can be related to the pharmacological effects that can finally be linked to improvement of learning and memory in nervous system (). Gintonin also exhibits pharmacological effect against Alzheimer’s disease by attenuating β-amyloid plaque formation and by ameliorating cognitive dysfunction via the activation of non-amyloidogenic pathway and by restoring cholinergic systems that were damaged by β-amyloid in transgenic Alzheimer’s disease animal model (; ). In astrocytes, gintonin-mediated ATP and glutamate release can be coupled to regulations of neuronal activity (). In addition, gintonin as exogenous LPA induces various cellular effects such as migration and proliferation of cells as LPAs do through LPA receptor activations. Gintonin also exhibits anti-metastasis activity via inhibition of autotaxin (ATX) activity. ACh, acetylcholine; AChE, acetylcholine esterase; sAPPα, soluble amyloid precursor protein α; ATX, autotaxin; ChAT, choline acetyltransferase; Glu, glutamate.
Paper: Ginseng pharmacology: a new paradigm based on gintonin-lysophosphatidic acid receptor interactions. Sun-Hye Choi, et al. Front Pharmacol. 2015;6:245. PMC4621423, F2
Pathway figure: Schematic diagram that gintonin-mediated in vitro cellular effects through LPA receptors in neurons and astrocytes is linked to in vivo pharmacological effects
